Organism: Homo sapiens
Assembly: Heterohexadecamer

Components:
- TCP1 (T-complex protein 1 subunit alpha, UniProt P17987), 2 copies
- CCT6A (T-complex protein 1 subunit zeta, UniProt P40227), 2 copies
- CCT5 (T-complex protein 1 subunit epsilon, UniProt P48643), 2 copies
- CCT3 (T-complex protein 1 subunit gamma, UniProt P49368), 2 copies
- CCT8 (T-complex protein 1 subunit theta, UniProt P50990), 2 copies
- CCT4 (T-complex protein 1 subunit delta, UniProt P50991), 2 copies
- CCT2 (T-complex protein 1 subunit beta, UniProt P78371), 2 copies
- CCT7 (T-complex protein 1 subunit eta, UniProt Q99832), 2 copies

PDB structures: 7LUM
EMDB maps: EMD-23522
Evidence: physical interaction evidence used in manual assertion (ECO:0000353); intact:EBI-2638686
References: PMID 22133715, PMID 25936650, PMID 33836586

Complex: Chaperonin-containing T-complex
Complex Portal accession: CPX-6030
Also called: TRiC complex; CCT Complex; TRiC/CCT Chaperonin; TCP-1 ring complex

Group II Heat Shock Protein 60 chaperonins which catalyses the cytoplasmic ATP-dependent folding of a subset of newly synthesized cytosolic proteins.

Properties: An oligomer of about 1 MDa that organize into a barrel-like toroidal structure formed by two back-to-back rings with a defined arrangement (CCT1-4-2-5-7-8-6-3), with CCT2 and CCT6 establishing homotypic, inter-ring interactions. Newly translated polypeptides are sequestered in a central cavity which forms a protective protein-folding environment. ATP binding and hydrolysis trigger cyclic changes in the conformation of the complex between an open form in the nucleotide-free state and a closed, folding-active conformation in the ATP-hydrolysis state

Gene Ontology: chaperonin-containing T-complex (GO:0005832); protein folding chaperone (GO:0044183); protein folding (GO:0006457)